A KEGG ortholog group

## Functional classification
KEGG Orthology (KO) > Not Included in Pathway or Brite > Unclassified: metabolism > Enzymes with EC numbers

The ortholog described above: phenylcoumaran benzylic ether reductase
KEGG ortholog K23050
Symbol: PCBER1
EC: 1.3.1.-

## Genes in model organisms
Arabidopsis thaliana (thale cress): AT1G19540, AT1G75280, AT1G75290, AT1G75300, AT4G39230
Oryza sativa japonica (Japanese rice): 112938296, 4326148, 4326149, 4326355, 4341019

## References
Nuoendagula et al. Expression and functional analyses of a putative phenylcoumaran benzylic ether reductase in Arabidopsis thaliana. Plant Cell Rep 35:513-26 (2016) PMID:26601823
